Cell-signaling networks induced by Pichinde virus infection as analyzed using the Ingenuity pathway analysis knowledge base
Differential Signaling Networks Induced by Mild and Lethal Hemorrhagic Fever Virus Infections . Gavin C. Bowick, et al. J Virol. 2006 Oct;80(20):10248-10252. PMC1617297, F2

Cell-signaling networks induced by Pichinde virus infection as analyzed using the Ingenuity pathway analysis knowledge base. Significant pathways were merged to produce networks representing induction following infection with the attenuated P2 variant (A) and the lethal P18 variant (B). Nodes in red are up-regulated following virus infection; nodes in green are down-regulated. Reprinted with permission from Ingenuity Systems.

Automatic matches of the figure's words to Homo sapiens gene names (unchecked): EDNRA, DPT, PLCB1, FHIT, CBL, MYC, EGR2, RELA, E2F1, XPA, PVR, DCTN1, PRKCI, PTEN, SRF, XPO1, FOS, PGR, NFKBIE, ZNF148, TERT, RB1, TP73, TP53, ERCC2, RFC1, E2F3, E2F2, ID3, ARNT
